Set: PERERA_DROUGHT_DN
Species: Arabidopsis thaliana
Database: PlantGSEA
Description: Commonly down regulated (> 2 fold) with drought (161 transcripts) (Table S8 PubmedID:18849493)

The phosphoinositide pathway and inositol-1,4,5-trisphosphate (InsP3) are implicated in plant responses to stress. To determine the downstream consequences of altered InsP3-mediated signaling, we generated transgenic Arabidopsis thaliana plants expressing the mammalian type I inositol polyphosphate 5-phosphatase (InsP 5-ptase), which specifically hydrolyzes soluble inositol phosphates and terminates the signal. Rapid transient Ca2+ responses to a cold or salt stimulus were reduced by ;30% in these transgenic plants. Drought stress studies revealed, surprisingly, that the InsP 5-ptase plants lost less water and exhibited increased drought tolerance. The onset of the drought stress was delayed in the transgenic plants, and abscisic acid (ABA) levels increased less than in the wild-type plants. Stomatal bioassays showed that transgenic guard cells were less responsive to the inhibition of opening by ABA but showed an increased sensitivity to ABA-induced closure. Transcript profiling revealed that the drought-inducible ABA-independent transcription factor DREB2A and a subset of DREB2A-regulated genes were basally upregulated in the InsP 5-ptase plants, suggesting that InsP3 is a negative regulator of these DREB2A-regulated genes. These results indicate that the drought tolerance of the InsP 5-ptase plants is mediated in part via a DREB2A-dependent pathway and that constitutive dampening of the InsP3 signal reveals unanticipated interconnections between signaling pathways.
Authors: Liming Lai and Xijin Ge
Collection: Literature

Genes (45):
- AT4G24340 (Phosphorylase superfamily protein)
- GAPA-2 (glyceraldehyde 3-phosphate dehydrogenase A subunit 2)
- CHLM (magnesium-protoporphyrin IX methyltransferase)
- AT1G11330 (S-locus lectin protein kinase family protein)
- TPR4 (Tetratricopeptide repeat (TPR)-like superfamily protein)
- AT5G63180 (Pectin lyase-like superfamily protein)
- AT3G14840 (Leucine-rich repeat transmembrane protein kinase)
- AT1G65490 (uncharacterized protein)
- AT5G59670 (Leucine-rich repeat protein kinase family protein)
- AT5G03350 (Legume lectin family protein)
- LHCB2.3 (photosystem II light harvesting complex protein 2.3)
- PSBQA (photosystem II subunit QA)
- AKN2 (APS-kinase 2)
- DCF (HXXXD-type acyl-transferase family protein)
- CRK39 (cysteine-rich RLK (RECEPTOR-like protein kinase) 39)
- Lhca6 (PSI type II chlorophyll a/b-binding protein (Lhca2*1))
- CA1 (carbonic anhydrase 1)
- AT3G04210 (Disease resistance protein (TIR-NBS class))
- GER1 (GDP-4-keto-6-deoxymannose-3,5-epimerase-4-reductase 1)
- AAP6 (amino acid permease 6)
- NAC036 (NAC domain containing protein 36)
- CRK21 (cysteine-rich RLK (RECEPTOR-like protein kinase) 21)
- AT3G23550 (MATE efflux family protein)
- CA2 (carbonic anhydrase 2)
- AT3G28040 (Leucine-rich receptor-like protein kinase family protein)
- AT2G42690 (alpha/beta-Hydrolases superfamily protein)
- AT1G78460 (SOUL heme-binding family protein)
- CYP83A1 (cytochrome P450, family 83, subfamily A, polypeptide 1)
- FAD5 (fatty acid desaturase 5)
- AT2G23200 (Protein kinase superfamily protein)
- LHCB6 (light harvesting complex photosystem II subunit 6)
- AT1G10340 (Ankyrin repeat family protein)
- AT5G22580 (Stress responsive A/B Barrel Domain-containing protein)
- AT5G39020 (Malectin/receptor-like protein kinase family protein)
- FBA5 (Aldolase superfamily protein)
- CYP83B1 (cytochrome P450, family 83, subfamily B, polypeptide 1)
- AT5G16030 (mental retardation GTPase activating protein)
- WRKY38 (WRKY DNA-binding protein 38)
- AT3G08920 (Rhodanese/Cell cycle control phosphatase superfamily protein)
- DIC2 (dicarboxylate carrier 2)
- AT1G29660 (GDSL-like Lipase/Acylhydrolase superfamily protein)
- MRU1 (mto 1 responding up 1)
- PETE1 (plastocyanin 1)
- CRK4 (cysteine-rich RLK (RECEPTOR-like protein kinase) 4)
- AT1G73600 (S-adenosyl-L-methionine-dependent methyltransferases superfamily protein)
